A KEGG ortholog group

Reactions catalysed
* 4'-Oxolividamine + NADPH + H+ <=> Lividamine + NADP+ (R11276)
* 4'-Oxonebramine + NADPH + H+ <=> Nebramine + NADP+ (R11277)

Pathways
* Neomycin, kanamycin and gentamicin biosynthesis (map00524)
* Biosynthesis of secondary metabolites (map01110)

Name of this ortholog: NADP-dependent dehydrogenase
KEGG ortholog K20576
Symbol: aprD3
EC: 1.1.1.-

Cross-references
* COG: COG1028

References
* Lv M et al. Characterization of a C3 Deoxygenation Pathway Reveals a Key Branch Point in Aminoglycoside Biosynthesis. J Am Chem Soc 138:6427-35 (2016) doi:10.1021/jacs.6b02221
* Kim HJ et al. C3'-Deoxygenation of Paromamine Catalyzed by a Radical S-Adenosylmethionine Enzyme: Characterization of the Enzyme AprD4 and Its Reductase Partner AprD3. Angew Chem Int Ed Engl 55:3724-8 (2016) doi:10.1002/anie.201510635
